Reaction: 2 PMF (MNXM01) [side 1] + UTP (MNXM1101474) [side 1] + UMP (MNXM1104823) [side 2] = 2 PMF (MNXM01) [side 2] + UTP (MNXM1101474) [side 2] + UMP (MNXM1104823) [side 1]
Mass and charge balanced. Transport between compartments.
Compounds:
- PMF (MNXM01; mnx:PMF), H, charge 1, SMILES [H+]
- UTP (MNXM1101474; chebi:46398), C9H11N2O15P3, charge -4, SMILES O=C1C=CN([C@@H]2O[C@H](COP(=O)([O-])OP(=O)([O-])OP(=O)([O-])[O-])[C@@H](O)[C@H]2O)C(=O)N1
- UMP (MNXM1104823; chebi:57865), C9H11N2O9P, charge -2, SMILES O=C1C=CN([C@@H]2O[C@H](COP(=O)([O-])[O-])[C@@H](O)[C@H]2O)C(=O)N1

The same reaction in each source database:
- BiGG: UMP C9H11N2O9P [cytosol] + 2 H+ [mitochondrion] + UTP C9H11N2O15P3 [mitochondrion] = 2 H+ [cytosol] + UTP C9H11N2O15P3 [cytosol] + UMP C9H11N2O9P [mitochondrion]
- ModelSEED: UTP [inside] + 2 H+ [inside] + UMP [outside] = UTP [outside] + 2 H+ [outside] + UMP [inside]

Names: UTPUMP antiport; UTP/UMP antiport; UTPtm

Source identifiers: BiGG UTPtm, ModelSEED rxn13415
MetaNetX MNXR189004
